MNXR114723: (2S)-flavan-3-ol:NADP+ oxidoreductase

Reaction: 3-hydroxy-2-phenylchromenylium (MNXM14561) + H(+) (MNXM1) + 2 NADPH (MNXM738702) = 2 NADP(+) (MNXM5) + 3-Flavanol, trans-(+)- (MNXM730501)
Mass and charge balanced.
Compounds:
- 3-hydroxy-2-phenylchromenylium (MNXM14561; chebi:36113), C15H11O2, charge 1, SMILES OC1=C(C2=CC=CC=C2)[O+]=C2C=CC=CC2=C1
- H(+) (MNXM1; mnx:PROTON), H, charge 1, SMILES [H+]
- NADPH (MNXM738702; chebi:57783), C21H26N7O17P3, charge -4, SMILES NC(=O)C1=CN([C@@H]2O[C@H](COP(=O)([O-])OP(=O)([O-])OC[C@H]3O[C@@H](N4C=NC5=C4N=CN=C5N)[C@H](OP(=O)([O-])[O-])[C@@H]3O)[C@@H](O)[C@H]2O)C=CC1
- NADP(+) (MNXM5; chebi:58349), C21H25N7O17P3, charge -3, SMILES NC(=O)C1=CC=C[N+]([C@@H]2O[C@H](COP(=O)([O-])OP(=O)([O-])OC[C@H]3O[C@@H](N4C=NC5=C4N=CN=C5N)[C@H](OP(=O)([O-])[O-])[C@@H]3O)[C@@H](O)[C@H]2O)=C1
- 3-Flavanol, trans-(+)- (MNXM730501; chebi:182419), C15H14O2, charge 0, SMILES O[C@@H]1CC2=C(C=CC=C2)O[C@H]1C1=CC=CC=C1
EC numbers: 1.3.1.112 (anthocyanidin reductase [(2S)-flavan-3-ol-forming])

The same reaction in each source database:
- KEGG R11426 ((2S)-flavan-3-ol:NADP+ oxidoreductase): (2S,3R)-Flavan-3-ol + 2 NADP+ <=> Anthocyanidin with a 3-hydroxy group + 2 NADPH + H+
